A KEGG ortholog group

[Diseases]
- Autosomal dominant intellectual developmental disorder (H00773)

[Functional classification]
- KEGG Orthology (KO) > Brite Hierarchies > Protein families: genetic information processing > Transcription factors
- KEGG Orthology (KO) > Brite Hierarchies > Protein families: genetic information processing > Messenger RNA biogenesis
- KEGG Orthology (KO) > Brite Hierarchies > Protein families: genetic information processing > DNA replication proteins
- Transcription factors > Eukaryotic type > Other transcription factors > Others
- Messenger RNA biogenesis > Eukaryotic type > mRNA surveillance and transport factors > Transport factors > Other transport factors
- DNA replication proteins > Eukaryotic type > DNA Replication Termination Factors > Other termination factors

The ortholog described above: transcriptional activator protein Pur-alpha
KEGG ortholog K21772
Symbol: PURA

[Genes in model organisms]
- Homo sapiens (human): PURA
- Mus musculus (house mouse): Pura
- Drosophila melanogaster (fruit fly): Pur-alpha
- Caenorhabditis elegans (nematode): plp-2, plp-1
- Arabidopsis thaliana (thale cress): PUR_ALPHA-1
- Rattus norvegicus (rat): Pura
- Danio rerio (zebrafish): puraa, purab

[Cross-references]
- GO: 0003691 0032422

[References]
- Bergemann AD et al. Sequence of cDNA comprising the human pur gene and sequence-specific single-stranded-DNA-binding properties of the encoded protein. Mol Cell Biol 12:5673-82 (1992) PMID:1448097
